Organism: Homo sapiens
Category: Drug Action

Summary:
Amlodipine is a calcium channel blocker used to treat hypertension and angina. It can be found under the brand names Amlobenz, Azor, Caduet, Dafiro, Exforge, Exforge Hct, Katerzia, Lotrel, Norliqva, Norvasc, Prestalia, Tribenzor, Twynsta and Viacoram. Amlodipine, initially approved by the FDA in 1987, is a popular antihypertensive drug belonging to the group of drugs called dihydropyridine calcium channel blockers. Due to their selectivity for the peripheral blood vessels, dihydropyridine calcium channel blockers are associated with a lower incidence of myocardial depression and cardiac conduction abnormalities than other calcium channel blockers. Amlodipine is considered a peripheral arterial vasodilator that exerts its action directly on vascular smooth muscle to lead to a reduction in peripheral vascular resistance, causing a decrease in blood pressure. Amlodipine is a dihydropyridine calcium antagonist (calcium ion antagonist or slow-channel blocker) that inhibits the influx of calcium ions into both vascular smooth muscle and cardiac muscle. Experimental studies imply that amlodipine binds to both dihydropyridine and nondihydropyridine binding sites, located on cell membranes. The contraction of cardiac muscle and vascular smooth muscle are dependent on the movement of extracellular calcium ions into these cells by specific ion channels. Amlodipine blocks calcium ion influx across cell membranes with selectivity. A stronger effect of amlodipine is exerted on vascular smooth muscle cells than on cardiac muscle cells. Direct actions of amlodipine on vascular smooth muscle result in reduced blood pressure. Some side effects of using amlodipine may include headaches, dizziness, flushing, and a pounding heart.

Proteins:
Myosin light chain kinase, smooth muscle (MYLK, Q15746); Voltage-dependent L-type calcium channel subunit beta-1 (CACNB1, Q02641); Voltage-dependent L-type calcium channel subunit alpha-1C (CACNA1C, Q13936); Myosin light chain 3 (MYL3, P08590); Inositol 1,4,5-trisphosphate receptor type 1 (ITPR1, Q14643); Voltage-dependent calcium channel subunit alpha-2/delta-1 (CACNA2D1, P54289); Calmodulin; Kinase

Genes in the diagram:
PPP1CB, CALM1

Compounds and other labels in the diagram:
Activation; Amlodipine; Calcium; Inhibition; Magnesium; Manganese; Protein

References:
PMID 29126136, PMID 1968100, PMID 10332505, PMID 8582392, PMID 1532771, PMID 3417683, PMID 3357795, PMID 2789520, PMID 10198165, PMID 8575746, PMID 9160829, PMID 6385987, PMID 7925473, PMID 12508121, PMID 2843813

Pathway: Amlodipine Smooth Muscle Relaxation Action Pathway (SMP0126283, PW127872)